DDX46 (DEAD (Asp-Glu-Ala-Asp) box polypeptide 46)
Signalling relations curated in SPIKE. Organism: Homo sapiens.

- Upstream: ATR regulates (effect not stated) DDX46 by phosphorylation. QIN [Mu 2007, PMID 17478428]
- Interacts with: VCL (IP) [PMID 16189514]; SF3A2 [PMID 17332742]